Ligand: PTHLH
Organism: Homo sapiens
Protein name: Parathyroid hormone-related protein

Receptors in cell-cell communication lists:
- PTH1R (Parathyroid hormone/parathyroid hormone-related peptide receptor): listed by Baccin 2019 (via LIANA), CellCall (via LIANA), CellChatDB (via LIANA), CellChatDB v2, CellPhoneDB (via LIANA), CellPhoneDB v5, CellTalkDB, Cellinker (via LIANA), ConnectomeDB2025, EMBRACE (via LIANA), Guide to Pharmacology (via LIANA), HPMR (via LIANA), ICELLNET v2, LIANA consensus, LRdb, NeuronChatDB, NicheNet v1, NicheNet v2, OmniPath ligrecextra, Pavlicev 2017, Qiao 2014, Ramilowski 2015, connectomeDB2020, iTALK; PTH signalling; secreted signaling; Signaling by Parathyroid hormone; ligand-receptor; Neuropeptide; secreted ligand; literature supported; stimulation; PMID 29577935, 15361064, 9108031, 2558877, 8702701, 36482086, 19674967, 37587780, 35932760, 16189514, 8683730, 37148874, 36409914
- PTH2R (Parathyroid hormone 2 receptor): listed by Baccin 2019 (via LIANA), CellPhoneDB (via LIANA), CellPhoneDB v5, CellTalkDB, Cellinker (via LIANA), ConnectomeDB2025, EMBRACE (via LIANA), Guide to Pharmacology (via LIANA), ICELLNET v2, LIANA consensus, LRdb, NicheNet v1, NicheNet v2, OmniPath ligrecextra, Pavlicev 2017, Ramilowski 2015, connectomeDB2020, iTALK; Signaling by Parathyroid hormone; ligand-receptor; secreted ligand; inferred from the human pair; literature supported; stimulation; PMID 8702701
- PRLHR (Prolactin-releasing peptide receptor): listed by Baccin 2019 (via LIANA), CellPhoneDB (via LIANA), CellPhoneDB v5, Guide to Pharmacology (via LIANA), LIANA consensus, LRdb, NicheNet v1, NicheNet v2, OmniPath ligrecextra, Ramilowski 2015, iTALK; Signaling by Parathyroid hormone; ligand-receptor; literature supported; stimulation
- ADCYAP1R1 (Pituitary adenylate cyclase-activating polypeptide type I receptor): listed by CellTalkDB, LIANA consensus, LRdb, NicheNet v1, NicheNet v2, OmniPath ligrecextra; predicted; PMID 32196115
- ADRB2 (Beta-2 adrenergic receptor): listed by CellTalkDB, LIANA consensus, LRdb, NicheNet v1, NicheNet v2, OmniPath ligrecextra; predicted; PMID 32196115
- ADRB3 (Beta-3 adrenergic receptor): listed by CellTalkDB, LIANA consensus, LRdb, NicheNet v1, NicheNet v2, OmniPath ligrecextra; predicted; PMID 32196115
- GPR20 (G protein-coupled receptor 20): listed by CellTalkDB, LIANA consensus, LRdb, NicheNet v1, NicheNet v2, OmniPath ligrecextra; predicted; PMID 32196115
- GPR84 (G protein-coupled receptor 84): listed by CellTalkDB, LIANA consensus, LRdb, NicheNet v1, NicheNet v2, OmniPath ligrecextra; predicted; PMID 32196115
- RAMP2 (Receptor activity-modifying protein 2): listed by CellTalkDB, LIANA consensus, LRdb, NicheNet v1, NicheNet v2, OmniPath ligrecextra; predicted; PMID 32196115
- RAMP3 (Receptor activity-modifying protein 3): listed by CellTalkDB, LIANA consensus, LRdb, NicheNet v1, NicheNet v2, OmniPath ligrecextra; predicted; PMID 32196115
- TSHR (Thyrotropin receptor): listed by CellTalkDB, LIANA consensus, LRdb, NicheNet v1, NicheNet v2, OmniPath ligrecextra; predicted; PMID 32196115
- VIPR1 (Vasoactive intestinal polypeptide receptor 1): listed by CellTalkDB, LIANA consensus, LRdb, NicheNet v1, NicheNet v2, OmniPath ligrecextra; predicted; PMID 32196115
- ADORA2A (Adenosine receptor A2a): listed by NicheNet v1; predicted
- ADORA2B (Adenosine receptor A2b): listed by NicheNet v1; predicted
- ADRB1 (Beta-1 adrenergic receptor): listed by NicheNet v1; predicted
- AVPR2 (Vasopressin V2 receptor): listed by NicheNet v1; predicted
- BTN1A1 (Butyrophilin subfamily 1 member A1): listed by Qiao 2014
- CALCR (Calcitonin receptor): listed by NicheNet v1; predicted
- CALCRL (Calcitonin gene-related peptide type 1 receptor): listed by NicheNet v1; predicted
- CRHR1 (Corticotropin-releasing hormone receptor 1): listed by NicheNet v1; predicted
- CRHR2 (Corticotropin-releasing hormone receptor 2): listed by NicheNet v1; predicted
- DRD1 (Dopamine receptor D1): listed by NicheNet v1; predicted
- DRD5 (Dopamine receptor D5): listed by NicheNet v1; predicted
- FSHR (Follicle-stimulating hormone receptor): listed by NicheNet v1; predicted
- GCGR (Glucagon receptor): listed by NicheNet v1; predicted
- GHRHR (Growth hormone-releasing hormone receptor): listed by NicheNet v1; predicted
- GIPR (Gastric inhibitory polypeptide receptor): listed by NicheNet v1; predicted
- GLP1R (Glucagon-like peptide 1 receptor): listed by NicheNet v1; predicted
- GLP2R (Glucagon-like peptide 2 receptor): listed by NicheNet v1; predicted
- GPBAR1 (G protein-coupled bile acid receptor 1): listed by NicheNet v1; predicted
- GPR15 (G protein-coupled receptor 15): listed by NicheNet v1; predicted
- GPR150 (Probable G protein-coupled receptor 150): listed by NicheNet v1; predicted
- GPR176 (G protein-coupled receptor 176): listed by NicheNet v1; predicted
- GPR25 (C-X-C chemokine receptor GPR25): listed by NicheNet v1; predicted
- GPR27 (Probable G protein-coupled receptor 27): listed by NicheNet v1; predicted
- GPR45 (Probable G protein-coupled receptor 45): listed by NicheNet v1; predicted
- GPR83 (G protein-coupled receptor 83): listed by NicheNet v1; predicted
- HRH2 (Histamine H2 receptor): listed by NicheNet v1; predicted
- HTR4 (5-hydroxytryptamine receptor 4): listed by NicheNet v1; predicted
- HTR6 (5-hydroxytryptamine receptor 6): listed by NicheNet v1; predicted
- HTR7 (5-hydroxytryptamine receptor 7): listed by NicheNet v1; predicted
- LHCGR (Lutropin-choriogonadotropic hormone receptor): listed by NicheNet v1; predicted
- MC1R (Melanocyte-stimulating hormone receptor): listed by NicheNet v1; predicted
- MC2R (Adrenocorticotropic hormone receptor): listed by NicheNet v1; predicted
- MC3R (Melanocortin receptor 3): listed by NicheNet v1; predicted
- MC4R (Melanocortin receptor 4): listed by NicheNet v1; predicted
- MC5R (Melanocortin receptor 5): listed by NicheNet v1; predicted
- NPSR1 (Neuropeptide S receptor): listed by NicheNet v1; predicted
- PTGDR (Prostaglandin D2 receptor): listed by NicheNet v1; predicted
- PTGER2 (Prostaglandin E2 receptor EP2 subtype): listed by NicheNet v1; predicted
- PTGER4 (Prostaglandin E2 receptor EP4 subtype): listed by NicheNet v1; predicted
- PTGIR (Prostacyclin receptor): listed by NicheNet v1; predicted
- RAMP1 (Receptor activity-modifying protein 1): listed by NicheNet v1; predicted
- RXFP1 (Relaxin receptor 1): listed by NicheNet v1; predicted
- RXFP2 (Relaxin receptor 2): listed by NicheNet v1; predicted
- SCTR (Secretin receptor): listed by NicheNet v1; predicted
- TAAR1 (Trace amine-associated receptor 1): listed by NicheNet v1; predicted
- VIPR2 (Vasoactive intestinal polypeptide receptor 2): listed by NicheNet v1; predicted